Pathway figure: T Regulatory Cells Control Susceptibility to Invasive Pneumococcal Pneumonia in Mice
Paper: T Regulatory Cells Control Susceptibility to Invasive Pneumococcal Pneumonia in Mice. Daniel R. Neill, et al. PLoS Pathog. 2012 Apr;8(4):e1002660. PMC3334885, Figure 1
Possible Homo sapiens genes, matched automatically to the figure's text: PBK, RNH1, PLS3, TSPYL2, CUL1, TGFB1, LBR, LSR, TTK, CD4, PKIG, CENPA, PGRMC1, NUSAP1

Caption: Ingenuity pathway analysis of microarray data from 6 hours p.i. Red=Gene significantly upregulated as compared to t=0 levels. Green=Down-regulated. BALB/c levels are compared to BALB/c t=0 expression and CBA/Ca levels are compared to CBA/Ca t=0 expression. Orange outline=Gene found within Spir1 susceptibility-determining locus. Solid lines indicate direct interactions, dotted lines indicate indirect interactions.
